SynGO synapse annotation of RHEB
GO-CAM causal activity model. Organism: Homo sapiens.
Rationale: Thirty-six subjects pooled into 18 samples (8 pairs bipolar disorder and 10 pairs of control) were studied (Table 1). A total of 2867 proteins were identified by tandem mass spectrometry (Q-Exactive) after data input to the MaxQuant bioinformatics software (Max-Planck Institute for Biochemistry, Munich, Germany). Proteins were excluded if they were detected in less than 50% of samples from each group, leaving 2033 proteins for inclusion in the final statistical analysis (Supplementary Table 2). Six hundred twenty proteins were differentially expressed in bipolar disorder compared with controls (P≤0.05). Two hundred eighty-eight proteins were found to be significantly differentially expressed after correcting for multiple testing with FDR<0.05 (Supplementary Table 2 and Supplementary Figure 1). Rheb is not in the deferentially expressed proteins between the different groups but it was detected in the MS data.. Experimental description: Human postmortem brain tissue of the supragenual (BA24) ACC was obtained from the Stanley Medical Research Institute's Array Collection.

Annotated activities:
1. activity of RHEB [cell fractionation, mass spectrometry: PMID 27898073]
   occurs in: postsynaptic density (part of cerebral cortex) [PMID 27898073]
2. activity of RHEB [cell fractionation, mass spectrometry: PMID 27898073]
   occurs in: postsynaptic density (part of brain) [PMID 27898073]

Gene products: RHEB